MNXR174903: oligopeptide-transporting ATPase

Reaction: H(+) (MNXM1) [side 1] + ADP (MNXM40333) [side 1] + nodularin (MNXM739187) [side 1] + phosphate (MNXM9) [side 1] = ATP (MNXM3) [side 1] + nodularin (MNXM739187) [side 2] + H2O (WATER) [side 1]
Mass and charge balanced. Transport between compartments.
Compounds:
- H(+) (MNXM1; mnx:PROTON), H, charge 1, SMILES [H+]
- ADP (MNXM40333; chebi:456216), C10H12N5O10P2, charge -3, SMILES NC1=NC=NC2=C1N=CN2[C@@H]1O[C@H](COP(=O)([O-])OP(=O)([O-])[O-])[C@@H](O)[C@H]1O
- nodularin (MNXM739187; metacycM:CPD-10366), C41H59N8O10, charge -1, SMILES C/C=C1\C(=O)NC(C(=O)[O-])C(C)C(=O)NC(CCCNC(N)=[NH2+])C(=O)NC(/C=C/C(C)=C/C(C)C(CC2=CC=CC=C2)OC)C(C)C(=O)NC(C(=O)[O-])CCC(=O)N1C
- phosphate (MNXM9; chebi:43474), HO4P, charge -2, SMILES [H]OP(=O)([O-])[O-]
- ATP (MNXM3; chebi:30616), C10H12N5O13P3, charge -4, SMILES NC1=NC=NC2=C1N=CN2[C@@H]1O[C@H](COP(=O)([O-])OP(=O)([O-])OP(=O)([O-])[O-])[C@@H](O)[C@H]1O
- H2O (WATER; mnx:WATER), H2O, charge 0, SMILES [H]O[H]
EC numbers: 3.6.3.23 (Transferred entry: 7.4.2.6)

The same reaction in each source database:
- ModelSEED rxn18590 (oligopeptide-transporting ATPase; 3.6.3.23-RXN.ce.metaexp.CPD-10366_CPD-10366; ATP phosphohydrolase (oligopeptide-importing); oligopeptide permease): H2O [inside] + ATP [inside] + Nodularin [outside] = ADP [inside] + Phosphate [inside] + H+ [inside] + Nodularin [inside]
